MNXR202439: reaction in the MetaNetX namespace

Reaction: L-aspartate [side 1] + L-valine [side 2] = L-aspartate [side 2] + L-valine [side 1]
Mass and charge balanced. Transport between compartments.
Compounds:
- L-aspartate (MNXM1364497; chebi:29991), C4H6NO4, charge -1, SMILES [NH3+][C@@H](CC(=O)[O-])C(=O)[O-]
- L-valine (MNXM199; chebi:57762), C5H11NO2, charge 0, SMILES CC(C)[C@H]([NH3+])C(=O)[O-]

The same reaction in each source database:
- Rhea 76323: L-valine(out) + L-aspartate(in) = L-valine(in) + L-aspartate(out)
